Pathway: polypeptide chain elongation
Organism: Synechocystis sp. (strain ATCC 27184 / PCC 6803 / Kazusa)

Class: Protein biosynthesis

Member: Elongation factor P, gene efp (slr0434), UniProt Q55119
  Location: Cytoplasm
  Function: Involved in peptide bond synthesis. Stimulates efficient translation and peptide-bond synthesis on native or reconstituted 70S ribosomes in vitro. Probably functions indirectly by altering the affinity of the ribosome for aminoacyl-tRNA, thus increasing their reactivity as acceptors for peptidyl transferase (By similarity).
